Enzyme: aldose-1-phosphate adenylyltransferase
EC 2.7.7.36
Class: Transferases > Transferring phosphorus-containing groups > Nucleotidyltransferases
Systematic name: ADP:alpha-D-aldose-1-phosphate adenylyltransferase
Also called: sugar-1-phosphate adenylyltransferase; ADPaldose phosphorylase; adenosine diphosphosugar phosphorylase; ADP sugar phosphorylase; adenosine diphosphate glucose:orthophosphate adenylyltransferase; ADP:aldose-1-phosphate adenylyltransferase

Reaction:
* ADP + alpha-D-aldose 1-phosphate = phosphate + ADP-aldose

Reactions in KEGG:
* ADP + alpha-D-Aldose 1-phosphate <=> Orthophosphate + ADP-aldose (R03142)
* ADP + D-Glucose 1-phosphate <=> Orthophosphate + ADP-glucose (R08515)

Substrates:
* ADP; alpha-D-aldose 1-phosphate

Products:
* phosphate; ADP-aldose

History:
* EC 2.7.7.36 created 1972, modified 1986

References:
* Dankert M et al. Adenosine diphosphate glucose: orthophosphate adenylyltransferase in wheat germ. Biochim Biophys Acta 81:78-85 (1964)
* PASSERON S et al. BIOSYNTHESIS OF ADENOSINE DIPHOSPHATE D-HEXOSES. Biochim Biophys Acta 89:372-4 (1964) PMID:14205499
